Scaffold
Organism: Homo sapiens
Source: SignaLink function, function

Members (156):
1. ABI1, AFDN, ANXA5, APH1A, ARRB1, ARRB2, AXIN1, BCL10, BMPR1B, BTRC, CAV1, CAV2, CIR1, CISH, CNKSR1, CNTN1, CRK, DAB1, DOK1, DOK2, DOK4, DOK5, DTX1, DVL1, DVL2, DVL3, EEF1A1, EFNA1, FRS2, GAB1, GALM, GNG4, GRAP, GRB10, GRB14, GRB7, HGS, IGFBP1, INSR, IRS1, IRS2, IRS4, JAG2, LAMTOR3, LAT, LCP2, MAPK8IP1, MAPK8IP2, MAPK8IP3, NCK1
2. NCK2, NCSTN, NEDD9, NFKBIA, NFKBIB, NR1H4, NR2F1, NR2F2, NR3C1, NR4A1, NRG1, NTRK1, NTRK2, NTRK3, PAG1, PAK1, PAK1IP1, PAK2, PARD3, PDGFRA, PDGFRB, PDPK1, PGR, PIAS1, PIAS2, PIAS4, PIK3CG, PIK3R1, PIK3R2, PLCG1, PPARD, PPARG, PPM1A, PPP2CA, PPP2R2A, PRKACA, PRKCQ, PRKCZ, PRKD1, PSEN1, PSEN2, PSENEN, PSTPIP1, PTEN, PTK2, PTK2B, PTPN1, PTPN11, PTPN6, PTPRC
3. PTPRF, PXN, RAB11A, RAC1, RAF1, RARA, RARG, RET, RHEB, RND1, ROCK1, RPS6KA1, RPS6KA4, RPS6KA5, RPS6KB1, RRAS, RXRA, SH2B1, SH2B2, SH3BP2, SHB, SHC1, SHC2, SHC3, SIT1, SMURF1, SMURF2, SNIP1, SOCS1, SOCS2, SOCS3, SQSTM1, SRC, STAM, STAT2, STK4, SUFU, SYK, TAB2, TAOK3, TEK, TGFB1I1, TGFBR1, TGFBR2, THRA, TIE1, TNIP2, TRAF2, TRAF6, TSC1
4. TYRO3, YWHAB, YWHAQ, YWHAZ, ZAP70, ZFYVE9